Kinetic measurements of one enzymatic reaction
Homo sapiens: aldehyde dehydrogenase [NAD(P)+] (EC 1.2.1.5).
  - forward direction; rate law Michaelis-Menten; recombinant; pH 8, 25 °C; Vmax 0.0001217 ± 8.033e-06 mol s^-1 g^-1, Km(trans-2-Octenal) 3.5e-05 ± 7e-06 M, concentration(NADP+) 0.0025 M, concentration(trans-2-Octenal) 0 to 0.00035 M

Reaction: H2O + NADP+ + trans-2-Octenal <-> H+ + NADPH + trans-2-Octenoic acid (SABIO-RK)
MetaNetX Reaction: MNXR133378